Reaction: (4R)-hydroxysphinganine + NADP(+) = sphinganine + O2 + NADPH
Not balanced or not checked.
Compounds:
- (4R)-hydroxysphinganine (MNXM1104918; chebi:64124), C18H40NO3, charge 1, SMILES CCCCCCCCCCCCCC[C@@H](O)[C@@H](O)[C@@H]([NH3+])CO
- NADP(+) (MNXM5; chebi:58349), C21H25N7O17P3, charge -3, SMILES NC(=O)C1=CC=C[N+]([C@@H]2O[C@H](COP(=O)([O-])OP(=O)([O-])OC[C@H]3O[C@@H](N4C=NC5=C4N=CN=C5N)[C@H](OP(=O)([O-])[O-])[C@@H]3O)[C@@H](O)[C@H]2O)=C1
- sphinganine (MNXM733692; chebi:57817), C18H40NO2, charge 1, SMILES CCCCCCCCCCCCCCC[C@@H](O)[C@@H]([NH3+])CO
- O2 (MNXM735438; chebi:15379), O2, charge 0, SMILES O=O
- NADPH (MNXM738702; chebi:57783), C21H26N7O17P3, charge -4, SMILES NC(=O)C1=CN([C@@H]2O[C@H](COP(=O)([O-])OP(=O)([O-])OC[C@H]3O[C@@H](N4C=NC5=C4N=CN=C5N)[C@H](OP(=O)([O-])[O-])[C@@H]3O)[C@@H](O)[C@H]2O)C=CC1

The same reaction in each source database:
- ModelSEED: NADPH + O2 + Sphinganine = NADP + Phytosphingosine

Names: RXN3O-1380; reac_1212

Source identifiers: ModelSEED rxn31014
MetaNetX MNXR179578
